CMP-3-deoxy-D-manno-octulosonate biosynthesis in Pseudomonas paraeruginosa (strain DSM 24068 / PA7) (Pseudomonas aeruginosa (strain PA7))

Class: Nucleotide-sugar biosynthesis

Sub-pathway: CMP-3-deoxy-D-manno-octulosonate from 3-deoxy-D-manno-octulosonate and CTP
Step 1 of 1: 3-deoxy-manno-octulosonate cytidylyltransferase, gene kdsB (PSPA7_2182), UniProt A6V3B9, EC 2.7.7.38
  3-deoxy-alpha-D-manno-oct-2-ulosonate + CTP = CMP-3-deoxy-beta-D-manno-octulosonate + diphosphate [RHEA:23448]
  Location: Cytoplasm
  Evidence for the pathway: by sequence model
